# Estrogen Metabolism (PW122423)

Organism: Homo sapiens
Category: Metabolic

## Summary
Estrogen, or oestrogen, is the primary female sex hormone. It is responsible for the development and regulation of the female reproductive system and secondary sex characteristics. There are three major endogenous estrogens in females that have estrogenic hormonal activity: estrone, estradiol, and estriol. The estrane steroid estradiol is the most potent and prevalent of these. The three major naturally occurring forms of estrogen in females are estrone (E1), estradiol (E2), and estriol (E3). Another type of estrogen called estetrol (E4) is produced only during pregnancy. Quantitatively, estrogens circulate at lower levels than androgens in both men and women. While estrogen levels are significantly lower in males compared to females, estrogens nevertheless also have important physiological roles in males.

## Compounds and other labels in the diagram
1-Methylhistidine; Dehydroepiandrosterone